Left side:
- 2 x chloride (outside): CHEBI:17996; formula Cl, charge -1; SMILES [Cl-]
- Na(+) [sodium(1+)] (outside): CHEBI:29101; formula Na, charge 1; SMILES [Na+]
- NH4(+) [ammonium] (outside): CHEBI:28938; formula H4N, charge 1; SMILES [NH4+]
Right side:
- 2 x chloride (inside): CHEBI:17996; formula Cl, charge -1; SMILES [Cl-]
- Na(+) [sodium(1+)] (inside): CHEBI:29101; formula Na, charge 1; SMILES [Na+]
- NH4(+) [ammonium] (inside): CHEBI:28938; formula H4N, charge 1; SMILES [NH4+]
Reaction SMILES (left to right): [Cl-].[Cl-].[Na+].[H][N+]([H])([H])[H]>>[Cl-].[Cl-].[Na+].[H][N+]([H])([H])[H]
Status: preliminary, transport across a membrane, chemically balanced.

Enzymes curated in Swiss-Prot (4 proteins, 4 organisms):
- Homo sapiens (Human): SLC12A1, Solute carrier family 12 member 1 (Q13621; by similarity)
- Mus musculus (Mouse): Slc12a1, Solute carrier family 12 member 1 (P55014; by similarity)
- Oryctolagus cuniculus (Rabbit): SLC12A1, Solute carrier family 12 member 1 (P55015; curator inference; PMID:12657561)
- Rattus norvegicus (Rat): Slc12a1, Solute carrier family 12 member 1 (P55016; by similarity)

Literature: PMID:12657561, PMID:3560204, PMID:2725680

These participants make up RHEA:85511: 2 chloride(out) + Na(+)(out) + NH4(+)(out) = 2 chloride(in) + Na(+)(in) + NH4(+)(in)
Gene Ontology function: GO:7770002 sodium:ammonium:chloride symporter activity
Comment: A direct evidence for ammonium transport is missing.
